(2E)-triacontenoyl-CoA (cpd40709) in ModelSEED biochemistry

formula C51H88N7O17P3S, charge -4; SMILES CCCCCCCCCCCCCCCCCCCCCCCCCCC/C=C/C(=O)SCCNC(=O)CCNC(=O)[C@H](O)C(C)(C)COP(=O)([O-])OP(=O)([O-])OC[C@H]1O[C@@H](n2cnc3c(N)ncnc32)[C@H](O)[C@@H]1OP(=O)([O-])[O-]; InChIKey LXCAGLOJPFZAKV-OGGZNINVSA-J

Synonyms: (E)-2-triacontenoyl-CoA(4-); (E)-2-triacontenoyl-coenzyme A(4-); 3'-phosphonatoadenosine 5'-{3-[(3R)-3-hydroxy-4-({3-[(2-{[(2E)-triacont-2-enoyl]sulfanyl}ethyl)amino]-3-oxopropyl}amino)-2,2-dimethyl-4-oxobutyl] diphosphate}; trans-triaconta-2-enoyl-CoA; trans-2-triacontenoyl-coenzyme A(4-)

MetaCyc CPD-22010; ChEBI 76385

Formed in:
- (3R)-hydroxytriacontanoyl-CoA <=> H2O + (2E)-triacontenoyl-CoA (rxn50952)
Consumed in:
- NADPH + H+ + (2E)-triacontenoyl-CoA => NADP + triacontanoyl-CoA (rxn50953)